Mitogen-activated protein kinase 14 with Magnesium (Calcium release-activated calcium channel protein 1, ORAI1, UniProt Q96D31)

Organism: Homo sapiens

Regulation
Mitogen-activated protein kinase kinase kinase 1 without Magnesium activates (+) Mitogen-activated protein kinase 14 with Magnesium
Mitogen-activated protein kinase 14 with Magnesium activates (+) FOS,JUN Complex
Mitogen-activated protein kinase 14 with Magnesium activates (+) Mitogen-activated protein kinase kinase kinase 2
Mitogen-activated protein kinase 14 with Magnesium activates (+) Signal transducer and activator of transcription 1-alpha/beta
Mitogen-activated protein kinase 14 with Magnesium activates (+) MYC-MAX complex
Mitogen-activated protein kinase 14 with Magnesium activates (+) ETS domain-containing protein Elk-1
Mitogen-activated protein kinase 14 with Magnesium activates (+) DNA damage-inducible transcript 3 protein
Mitogen-activated protein kinase 14 with Magnesium activates (+) Myocyte Enhancer Factor 2
Mitogen-activated protein kinase 14 with Magnesium activates (+) Cyclic AMP-dependent transcription factor ATF-2
Mitogen-activated protein kinase 14 with Magnesium activates (+) Ribosomal protein S6 kinase alpha-5
(R)-SB-203580 inhibits (-) Mitogen-activated protein kinase 14 with Magnesium
Dual specificity mitogen-activated protein kinase kinase 6 activates (+) Mitogen-activated protein kinase 14 with Magnesium
Mitogen-activated protein kinase 14 with Magnesium activates (+) MAP kinase-interacting serine/threonine-protein kinase 1 (MKNK1)
Mitogen-activated protein kinase 14 with Magnesium activates (+) Cytosolic phospholipase A2
Mitogen-activated protein kinase 14 with Magnesium activates (+) Heat shock protein beta 
Dual specificity mitogen-activated protein kinase kinase 4 activates (+) Mitogen-activated protein kinase 14 with Magnesium

Function
Ca(2+) release-activated Ca(2+) (CRAC) channel subunit which mediates Ca(2+) influx following depletion of intracellular Ca(2+) stores and channel activation by the Ca(2+) sensor, STIM1. CRAC channels are the main pathway for Ca(2+) influx in T-cells and promote the immune response to pathogens by activating the transcription factor NFAT.